KCNJ1 (Homo sapiens): relations recorded in Comparative Toxicogenomics Database
This database curates links between chemicals and genes. Its gene-to-gene pairs are inferred by rule, often only because both genes are linked to the same chemical, so the cited papers may not show a direct effect.

KCNJ1 is affected by CGP 52608 [PMID 28238834]; aflatoxin B1 [PMID 27153756]; benzo[a]pyrene [PMID 20064835, 27901495]; calcitriol [PMID 21592394]; geneticin [PMID 12911542]; ochratoxin A [PMID 22124623, 30559759]; perfluorononanoic acid [PMID 25812627]; perfluorooctane-1-sulfonic acid [PMID 25812627]; perfluorooctanoic acid [PMID 25812627]; tamoxifen [PMID 19155303]; testosterone [PMID 21592394]; zoledronic acid [PMID 24714768].
KCNJ1 is in a complex with RORA.